Organism: Mycolicibacterium smegmatis (strain ATCC 700084 / mc(2)155) (Mycobacterium smegmatis)

Member: Lipoprotein signal peptidase, gene lspA (MSMEG_3174), UniProt A0QX51, EC 3.4.23.36
  Release of signal peptides from bacterial membrane prolipoproteins. Hydrolyzes -Xaa-Yaa-Zaa-|-(S,diacylglyceryl)Cys-, in which Xaa is hydrophobic (preferably Leu), and Yaa (Ala or Ser) and Zaa (Gly or Ala) have small, neutral side chains.
  Location: Cell membrane; Multi-pass membrane protein
  Evidence for the pathway: by sequence model

Pathway: lipoprotein biosynthesis (signal peptide cleavage) (protein modification) in Mycolicibacterium smegmatis (strain ATCC 700084 / mc(2)155) (Mycobacterium smegmatis).
